Enzyme: RAD53
Organism: Saccharomyces cerevisiae
Source: iPTMnet
Note: the organism is that of the substrates

Substrates (phosphorylation sites) (44):
- USO1 (Uso1p): S1032 (PhosphoGRID); PMID 17563356, 18407956
- YRB2 (Yrb2p): S14 (PhosphoGRID); PMID 17563356, 18407956, 19779198
- CTF4 (chromatin-binding protein CTF4): S463 (PhosphoGRID); PMID 17563356, 18407956
- RPH1 (Rph1p): S139 (PhosphoGRID); PMID 20190278
- HPC2 (Hpc2p): S305 (PhosphoGRID); S330 (PhosphoGRID); PMID 18407956, 19779198, 20190278, 17287358, 17563356
- PHO81 (Pho81p): S956 (PhosphoGRID); PMID 18407956, 20190278
- CPR5 (peptidylprolyl isomerase family protein CPR5): S218 (PhosphoGRID); PMID 17563356
- SNF2 (SWI/SNF catalytic subunit SNF2): S1340 (PhosphoGRID); PMID 17563356, 18407956
- RTT107 (Rtt107p): S184 (PhosphoGRID); PMID 18407956, 19779198, 20190278
- POL1 (DNA-directed DNA polymerase alpha catalytic subunit POL1): S1231 (PhosphoGRID); PMID 18407956, 20190278
- NET1 (Net1p): S840 (PhosphoGRID); PMID 17287358, 17563356, 18407956
- RAD53 (serine/threonine/tyrosine protein kinase RAD53): S424 (PhosphoGRID); S560 (PhosphoGRID); PMID 15972895, 17287358, 17563356, 16085488, 18407956, 20489023
- PLM2 (Plm2p): S179 (PhosphoGRID); S281 (PhosphoGRID); T321 (PhosphoGRID); PMID 18407956, 20190278, 17287358, 17563356
- RFX1 (Rfx1p): S173 (PhosphoGRID); T199 (PhosphoGRID); PMID 18407956, 19779198, 20190278
- HHF1 (histone H4): S61 (PhosphoGRID); S65 (PhosphoGRID); PMID 18407956, 19779198, 20190278
- RAD27 (multifunctional nuclease RAD27): T193 (PhosphoGRID); PMID 20190278
- NUP1 (FG-nucleoporin NUP1): S383 (PhosphoGRID); S449 (PhosphoGRID); S592 (PhosphoGRID); S615 (PhosphoGRID); S637 (PhosphoGRID); S656 (PhosphoGRID); S672 (PhosphoGRID); S754 (PhosphoGRID); PMID 17563356, 18407956, 20190278
- SWI6 (transcriptional regulator SWI6): S149 (PhosphoGRID); S152 (PhosphoGRID); S170 (PhosphoGRID); S268 (PhosphoGRID); S547 (PhosphoGRID); S715 (PhosphoGRID); T557 (PhosphoGRID); T743 (PhosphoGRID); PMID 12724400, 19779198, 19795423, 19823750, 18407956, 17287358
- MLP1 (Mlp1p): S1710 (PhosphoGRID); PMID 17563356, 18407956, 19779198
- ESC1 (Esc1p): S1166 (PhosphoGRID); PMID 18407956, 20190278, 21126336
- DEF1 (DNA damage-responsive RNA polymerase-degradation factor DEF1): S273 (PhosphoGRID); PMID 17287358, 17563356, 19795423
- EXO1 (Rad2 family nuclease EXO1): S372 (PhosphoGRID); PMID 17563356, 18407956, 18756267
- FUN30 (DNA-dependent ATPase FUN30): S98 (PhosphoGRID); PMID 18407956, 20190278
- MCD1 (kleisin alpha): T119 (PhosphoGRID); PMID 20190278
- NUP2 (nucleoporin NUP2): S203 (PhosphoGRID); S248 (PhosphoGRID); S284 (PhosphoGRID); S317 (PhosphoGRID); S351 (PhosphoGRID); S368 (PhosphoGRID); S512 (PhosphoGRID); S523 (PhosphoGRID); S68 (PhosphoGRID); PMID 17287358, 17330950, 17563356, 18407956, 19684113, 19779198, 19795423, 19823750, 20702584, 21177495, 20190278
- RPA14 (DNA-directed RNA polymerase I subunit RPA14): S121 (PhosphoGRID); PMID 17287358, 17563356, 18407956, 19779198, 19795423, 19823750, 21177495
- MRC1 (chromatin-modulating protein MRC1): S121 (PhosphoGRID); PMID 18407956, 20190278
- NUP60 (FG-nucleoporin NUP60): S360 (PhosphoGRID); S382 (PhosphoGRID); S480 (PhosphoGRID); S483 (PhosphoGRID); PMID 17287358, 17563356, 15665377, 18407956, 19779198, 20702584, 21177495, 19795423, 19823750, 20190278
- NUG1 (RNA-binding GTPase NUG1): S250 (PhosphoGRID); PMID 20190278
- RAD54 (DNA-dependent ATPase RAD54): T132 (PhosphoGRID); PMID 17563356, 18407956, 19917248, 20190278
- TOF1 (Tof1p): S626 (PhosphoGRID); PMID 17563356, 18407956
- DUN1 (serine/threonine protein kinase DUN1): S132 (PhosphoGRID); S139 (PhosphoGRID); S140 (PhosphoGRID); S141 (PhosphoGRID); S142 (PhosphoGRID); S158 (PhosphoGRID); S16 (PhosphoGRID); S172 (PhosphoGRID); S175 (PhosphoGRID); S17 (PhosphoGRID); S195 (PhosphoGRID); S24 (PhosphoGRID); S266 (PhosphoGRID); S29 (PhosphoGRID); S488 (PhosphoGRID); S490 (PhosphoGRID); T105 (PhosphoGRID); T378 (PhosphoGRID); T380 (PhosphoGRID); PMID 17114794, 18407956, 20190278, 17563356, 21126336, 20489023, 17287358
- DBF4 (protein serine/threonine kinase activating protein DBF4): S192 (PhosphoGRID); S203 (PhosphoGRID); S222 (PhosphoGRID); S226 (PhosphoGRID); S228 (PhosphoGRID); S318 (PhosphoGRID); S319 (PhosphoGRID); S328 (PhosphoGRID); S374 (PhosphoGRID); S377 (PhosphoGRID); S518 (PhosphoGRID); S521 (PhosphoGRID); S526 (PhosphoGRID); S528 (PhosphoGRID); S53 (PhosphoGRID); S59 (PhosphoGRID); T188 (PhosphoGRID); T224 (PhosphoGRID); T375 (PhosphoGRID); T473 (PhosphoGRID); PMID 20835227, 20865002, 17287358, 20190278
- ENP1 (snoRNA-binding rRNA-processing protein ENP1): S404 (PhosphoGRID); PMID 18407956, 20190278
- SLT2 (mitogen-activated serine/threonine-protein kinase SLT2): S423 (PhosphoGRID); PMID 18407956, 19805511, 20489023
- TAF2 (transcription initiation factor TFIID subunit TAF2): T19 (PhosphoGRID); PMID 17563356, 18407956
- CEP3 (Cep3p): S575 (PhosphoGRID); PMID 14581449, 17563356, 18407956, 20190278
- RAD55 (putative DNA-dependent ATPase RAD55): S14 (PhosphoGRID); S2 (PhosphoGRID); S8 (PhosphoGRID); PMID 16966380
- PGM2 (phosphoglucomutase PGM2): S119 (PhosphoGRID); PMID 15665377, 17563356, 19779198, 19795423, 19823750, 20702584, 21177495
- SHS1 (septin SHS1): S221 (PhosphoGRID); PMID 17563356, 18407956
- SEC31 (Sec31p): S974 (PhosphoGRID); PMID 11875433, 17563356, 18407956, 19779198, 20702584
- SLD3 (Sld3p): S306 (PhosphoGRID); S421 (PhosphoGRID); S434 (PhosphoGRID); S438 (PhosphoGRID); S450 (PhosphoGRID); S452 (PhosphoGRID); S456 (PhosphoGRID); S458 (PhosphoGRID); S459 (PhosphoGRID); S479 (PhosphoGRID); S482 (PhosphoGRID); S493 (PhosphoGRID); S497 (PhosphoGRID); S509 (PhosphoGRID); S514 (PhosphoGRID); S521 (PhosphoGRID); S534 (PhosphoGRID); S539 (PhosphoGRID); S546 (PhosphoGRID); S547 (PhosphoGRID); S556 (PhosphoGRID); S558 (PhosphoGRID); S569 (PhosphoGRID); S618 (PhosphoGRID); S653 (PhosphoGRID); S654 (PhosphoGRID); T310 (PhosphoGRID); T435 (PhosphoGRID); T442 (PhosphoGRID); T445 (PhosphoGRID); T451 (PhosphoGRID); T507 (PhosphoGRID); T519 (PhosphoGRID); T524 (PhosphoGRID); T540 (PhosphoGRID); T541 (PhosphoGRID); T548 (PhosphoGRID); T550 (PhosphoGRID); T559 (PhosphoGRID); T565 (PhosphoGRID); T582 (PhosphoGRID); T607 (PhosphoGRID); PMID 20835227, 20865002, 17287358, 19779198
- ITC1 (Itc1p): S283 (PhosphoGRID); PMID 17287358, 17563356, 18407956
- NSP1 (FG-nucleoporin NSP1): S361 (PhosphoGRID); PMID 17563356, 18407956
